CLN3: innate immunity interactions
Curated in InnateDB. Organism: Homo sapiens.

FADS2 physically associates with CLN3 (physical association). coimmunoprecipitation, epithelial cell, neuroblastoma cell line, PMID 23464991